Causal activity model. Organism: Danio rerio.

1. activity of spast [mutant phenotype: PMID 39334479]
   is causally upstream of or within regulation of axon guidance [mutant phenotype: PMID 39334479]

2. activity of spast [mutant phenotype: PMID 39334479]
   is causally upstream of or within swimming behavior [mutant phenotype: PMID 39334479]

Gene products: spast

Model: Regulation of axon guidance enabled by spast Drer